Neuroendocrine differentiation [17]
Mechanisms of neuroendocrine differentiation in castration-resistant prostate cancer and advances in the treatment of neuroendocrine prostate cancer. Bo Shao, et al. Ann Med. 2025 Oct 1;57(1). PMC12490359, F2

Mechanism of neuroendocrine differentiation [17]. The development of NEPC involves the loss or dysfunction of key suppressive signals and the upregulation of various oncogenic drivers that promote neuroendocrine differentiation and maintenance. Certain transmembrane proteins are highly expressed in NEPC, making them attractive therapeutic targets. These molecular events interact through complex regulatory pathways that collectively facilitate the acquisition of neuroendocrine features. In the diagram, green arrows/boxes indicate loss of suppressive factors that promote NEPC progression, black arrows indicate activation, and red arrows indicate inhibition

Possible Homo sapiens genes, matched automatically to the figure's text: REST, ONECUT2, CXCR2, TP53, PARP1, GRK3, AURKA, RB1, EZH2, MYCN, PTEN, SOX2, PEG10
